Causal activity model. Organism: Mus musculus.

1. molecular function activator activity, enabled by Pdzd11 [sequence orthology: PMID 21183659]
   occurs in: plasma membrane [PMID 21183659]
   part of: biotin metabolic process [PMID 21183659]
   directly positively regulates (+) step 2 (Slc5a6 sodium-dependent multivitamin transmembrane transporter activity)

2. sodium-dependent multivitamin transmembrane transporter activity, enabled by Slc5a6 [mutant phenotype: PMID 23104561]
   ends in: cytosol [PMID 23104561]
   occurs in: plasma membrane [PMID 23104561]
   part of: biotin metabolic process [PMID 23104561]
   primary input: sodium(1+); biotin [PMID 23104561]
   starts from: extracellular region [PMID 23104561]
   provides input for step 3 (Hlcs biotin--[biotin carboxyl-carrier protein] ligase activity)

3. biotin--[biotin carboxyl-carrier protein] ligase activity, enabled by Hlcs [mutant phenotype: PMID 35385533]
   input: biotin [PMID 35385533]
   part of: biotin metabolic process [PMID 35385533]
   directly positively regulates (+) step 5 (Acaca acetyl-CoA carboxylase activity) [mutant phenotype: PMID 35385533]; step 4 (Pcx pyruvate carboxylase activity) [mutant phenotype: PMID 35385533]

4. pyruvate carboxylase activity, enabled by Pcx
   part of: gluconeogenesis

5. acetyl-CoA carboxylase activity, enabled by Acaca

Gene products: Acaca, Hlcs, Pcx, Pdzd11, Slc5a6

Model: Biotin Metabolic Process 1 (Mouse)